VIL1: innate immunity interactions
Curated in InnateDB. Organism: Homo sapiens.

JAK3 physically interacts with VIL1 (physical interaction). coimmunoprecipitation, epithelial cell, colonic adenocarcinoma cell line, PMID 17537734
Phosphorylation of VIL1 by JAK3 (phosphorylation; JAK3 as enzyme, VIL1 as enzyme target). in-gel kinase assay, PMID 17537734
Phosphorylation of VIL1 by SRC (phosphorylation; SRC as enzyme, VIL1 as enzyme target). in-gel kinase assay, PMID 17537734